EPB41L1 (Homo sapiens): relations recorded in Comparative Toxicogenomics Database
Pathway Commons computed the links between genes from records about chemicals. Many just mean that two genes share a chemical or a treatment in the cited papers.

EPB41L1 has its expression controlled by INS [PMID 28628672]; LINC01629 [PMID 33656867]; NOG [PMID 27188386].
EPB41L1 is affected by 17beta-estradiol [PMID 23019147]; 2,2',4,4'-Tetrabromodiphenyl ether [PMID 31675489]; 2,2',5,5'-tetrachlorobiphenyl [PMID 36804509]; 2,3,7,8-tetrachlorodibenzodioxine [PMID 21570461, 22298810]; 2,4,6-tribromophenol [PMID 31675489]; 3,3',5,5'-tetrabromobisphenol A [PMID 31675489]; 3-isobutyl-1-methyl-7H-xanthine [PMID 28628672]; 4,4'-sulfonyldiphenol [PMID 28628672]; Aflatoxin B2 alpha [PMID 30157460]; Arsenic Trioxide [PMID 30093655]; Bisphenol B [PMID 34186270]; FR900359 [PMID 37730182]; N(alpha)-methyl-L-tryptophan [PMID 31054353]; Resveratrol [PMID 23557933]; S-(1,2-dichlorovinyl)-L-cysteine [PMID 35811015]; acrolein [PMID 32699268]; aflatoxin B1 [PMID 27153756, 30157460]; all-trans-retinoic acid [PMID 16169686, 23724009, 30093655, 33167477]; alpha-pinene [PMID 32699268]; arsenite(3-) [PMID 23974009]; benzo[a]pyrene [PMID 20064835, 20106945, 21632981, 22316170, 27901495, 32234424 and 1 more]; benzo[e]pyrene [PMID 30157460]; bis(2-chloroethyl) sulfide [PMID 19845377]; bisphenol A [PMID 31601247, 33376534]; bisphenol F [PMID 34186270].
EPB41L1 is affected by cadmium atom [PMID 24376830]; caffeine [PMID 35688186]; cisplatin [PMID 27392435]; copper(II) sulfate [PMID 19549813]; coumarin [PMID 35688186]; dexamethasone [PMID 28628672]; dicrotophos [PMID 28302478]; dorsomorphin [PMID 27188386]; doxorubicin [PMID 29803840]; fonofos [PMID 22847954]; genistein [PMID 23019147]; hydrogen peroxide [PMID 20044591]; indometacin [PMID 28628672]; ivermectin [PMID 32959892]; lead(0) [PMID 28903495]; lipopolysaccharide [PMID 35811015]; methapyrilene [PMID 30157460]; ozone [PMID 32699268]; parathion [PMID 22847954]; perfluorononanoic acid [PMID 32588087]; phenylmercury acetate [PMID 26272509, 27188386]; quercetin [PMID 21632981]; silicon dioxide [PMID 25351596]; sulforaphane [PMID 31838189]; terbufos [PMID 22847954].
EPB41L1 is affected by thimerosal [PMID 27188386]; trichostatin A [PMID 24935251]; tris(2-butoxyethyl) phosphate [PMID 29024780]; valproic acid [PMID 17963808, 23179753, 25979313]; volatile organic compound [PMID 32699268]; vorinostat [PMID 27188386].